Equation: diethyl (2R,3R)-2-methyl-3-hydroxysuccinate + NADP(+) = diethyl 2-methyl-3-oxosuccinate + NADPH + H(+)
Left side:
- diethyl (2R,3R)-2-methyl-3-hydroxysuccinate [diethyl (2R,3R)-2-hydroxy-3-methylsuccinate]: CHEBI:17132; formula C9H16O5, charge 0; SMILES CCOC(=O)[C@H](C)[C@@H](O)C(=O)OCC
- NADP(+) [NADP(3−)]: CHEBI:58349; formula C21H25N7O17P3, charge -3; SMILES NC(=O)c1ccc[n+]([C@@H]2O[C@H](COP(=O)([O-])OP(=O)([O-])OC[C@H]3O[C@@H](n4cnc5c(N)ncnc54)[C@H](OP(=O)([O-])[O-])[C@@H]3O)[C@@H](O)[C@H]2O)c1
Right side:
- diethyl 2-methyl-3-oxosuccinate: CHEBI:16879; formula C9H14O5, charge 0; SMILES CCOC(=O)C(=O)C(C)C(=O)OCC
- NADPH [NADPH(4−)]: CHEBI:57783; formula C21H26N7O17P3, charge -4; SMILES NC(=O)C1=CN([C@@H]2O[C@H](COP(=O)([O-])OP(=O)([O-])OC[C@H]3O[C@@H](n4cnc5c(N)ncnc54)[C@H](OP(=O)([O-])[O-])[C@@H]3O)[C@@H](O)[C@H]2O)C=CC1
- H(+) [hydron]: CHEBI:15378; formula H, charge 1; SMILES [H+]
Reaction SMILES (left to right): CCOC(=O)[C@H](C)[C@@H](O)C(=O)OCC.NC(=O)C1=CC=C[N+]([C@@H]2O[C@H](COP(=O)([O-])OP(=O)([O-])OC[C@H]3O[C@@H](N4C=NC5=C4N=CN=C5N)[C@H](OP(=O)([O-])[O-])[C@@H]3O)[C@@H](O)[C@H]2O)=C1>>CCOC(=O)C(=O)C(C)C(=O)OCC.NC(=O)C1=CN([C@@H]2O[C@H](COP(=O)([O-])OP(=O)([O-])OC[C@H]3O[C@@H](N4C=NC5=C4N=CN=C5N)[C@H](OP(=O)([O-])[O-])[C@@H]3O)[C@@H](O)[C@H]2O)C=CC1.[H+]
Status: approved, chemically balanced.

Enzyme classification: EC 1.1.1.229, diethyl 2-methyl-3-oxosuccinate reductase
Gene Ontology function: GO:0047031 diethyl 2-methyl-3-oxosuccinate reductase activity
Cross-references: MetaCyc 1.1.1.229-RXN; KEGG R04387
Comment: Published in: Furuichi, A., Akita, H., Published in: Matsukura, H., Oishi, T. and Horikoshi, K. Purification and properties of an asymmetric reduction of diethyl 2-methyl-3-oxosuccinate in Saccharomyces fermentati. Agric. Biol. Chem. 51 (1987) 293–299.
Rhea entry RHEA:21008.
